Organism: Rattus norvegicus
Source: CORUM 5.0

Subunits:
- Kcnd2
- Kcnip4

Complex: Kcnd2-Kcnip4 complex